Reaction: H(+) (MNXM1) [side 1] + ADP (MNXM40333) [side 1] + UDP-2,3-diacetamido-2,3-dideoxy-alpha-D-mannuronate (MNXM5322) [side 1] + phosphate (MNXM9) [side 1] = ATP (MNXM3) [side 1] + UDP-2,3-diacetamido-2,3-dideoxy-alpha-D-mannuronate (MNXM5322) [side 2] + H2O (WATER) [side 1]
Mass and charge balanced. Transport between compartments.
Compounds:
- H(+) (MNXM1; mnx:PROTON), H, charge 1, SMILES [H+]
- ADP (MNXM40333; chebi:456216), C10H12N5O10P2, charge -3, SMILES NC1=NC=NC2=C1N=CN2[C@@H]1O[C@H](COP(=O)([O-])OP(=O)([O-])[O-])[C@@H](O)[C@H]1O
- UDP-2,3-diacetamido-2,3-dideoxy-alpha-D-mannuronate (MNXM5322; chebi:58746), C19H25N4O18P2, charge -3, SMILES CC(=O)N[C@@H]1[C@@H](OP(=O)([O-])OP(=O)([O-])OC[C@H]2O[C@@H](N3C=CC(=O)NC3=O)[C@H](O)[C@@H]2O)O[C@H](C(=O)[O-])[C@@H](O)[C@@H]1NC(C)=O
- phosphate (MNXM9; chebi:43474), HO4P, charge -2, SMILES [H]OP(=O)([O-])[O-]
- ATP (MNXM3; chebi:30616), C10H12N5O13P3, charge -4, SMILES NC1=NC=NC2=C1N=CN2[C@@H]1O[C@H](COP(=O)([O-])OP(=O)([O-])OP(=O)([O-])[O-])[C@@H](O)[C@H]1O
- H2O (WATER; mnx:WATER), H2O, charge 0, SMILES [H]O[H]

The same reaction in each source database:
- ModelSEED: H2O [inside] + ATP [inside] + UDP-2,3-diacetamido-2,3-dideoxy-alpha-D-mannuronate [outside] = ADP [inside] + Phosphate [inside] + H+ [inside] + UDP-2,3-diacetamido-2,3-dideoxy-alpha-D-mannuronate [inside]

Names: ATP phosphohydrolase (disaccharide-importing); 3.6.3.18-RXN.ce.metaexp.CPD-10314_CPD-10314; oligosaccharide-transporting ATPase
EC numbers: 3.6.3.18 (Transferred entry: 7.5.2.2)
Source identifiers: ModelSEED rxn18490
MetaNetX MNXR174810
